Transport in Shigella sonnei Ss046
Subsystem of iSSON_1240, a genome-scale metabolic model of Shigella sonnei Ss046. It holds 15 reactions and 14 genes.

1. Octadecenoate transport via proton symport (OCDCEAt2pp)
   H+ [periplasm] + Octadecenoate (n-C18:1) [periplasm] -> H+ [cytosol] + Octadecenoate (n-C18:1) [cytosol]
   Genes: vacJ

2. Glycine betaine transport via proton symport (periplasm) (GLYBt2pp_copy2)
   Glycine betaine [periplasm] + H+ [periplasm] <-> Glycine betaine [cytosol] + H+ [cytosol]
   Genes: proP

3. Hexadecanoate transport via proton symport (HDCAt2pp)
   H+ [periplasm] + Hexadecanoate (n-C16:0) [periplasm] -> H+ [cytosol] + Hexadecanoate (n-C16:0) [cytosol]
   Genes: fadL

4. Nicotinamide riboside transport (RNAMtpp)
   N Ribosylnicotinamide [periplasm] -> N Ribosylnicotinamide [cytosol]
   Genes: pnuC

5. 1-deoxy-d-xyluose transport (DXYLUDtex)
   1-deoxy-D-xylulose [extracellular space] <-> 1-deoxy-D-xylulose [periplasm]
   Genes: phoE or SSON_1748 or ompC

6. Chitobiose transport via PTS (CHITOBpts)
   Chitobiose [periplasm] + Phosphoenolpyruvate [cytosol] -> Chitobiose-6-phosphate [cytosol] + Pyruvate [cytosol]
   Genes: celC and celA and celB and ptsH and ptsI Closed in the default model.

7. Octadecanoate transport via proton symport (OCDCAt2pp)
   H+ [periplasm] + Octadecanoate (n-C18:0) [periplasm] -> H+ [cytosol] + Octadecanoate (n-C18:0) [cytosol]
   Genes: vacJ

8. L-gulonate transport (GULNLtex)
   L-gulonate [extracellular space] <-> L-gulonate [periplasm]
   Genes: phoE or SSON_1748 or ompC

9. Tetradecanoate transport via proton symport (TTDCAt2pp)
   H+ [periplasm] + Tetradecanoate (n-C14:0) [periplasm] -> H+ [cytosol] + Tetradecanoate (n-C14:0) [cytosol]
   Genes: yfdC

10. Dodecanoate transport via proton symport (DDCAt2pp)
   Dodecanoate (n-C12:0) [periplasm] + H+ [periplasm] -> Dodecanoate (n-C12:0) [cytosol] + H+ [cytosol]
   Genes: yfdC

11. Myo-inositol transport (INOSTtpp)
   H+ [periplasm] + Myo-Inositol [periplasm] -> H+ [cytosol] + Myo-Inositol [cytosol]

12. Inositol transport in via proton symport (INSTt2)
   H+ [extracellular space] + Myo-Inositol [extracellular space] <-> H+ [cytosol] + Myo-Inositol [cytosol]

13. Tricarballylate transport into periplasm (TCBt2ex)
   Tricarballylate [extracellular space] -> Tricarballylate [periplasm]

14. 4-hydroxy-L-threonine transport (4HTHRtex)
   4-Hydroxy-L-threonine [extracellular space] <-> 4-Hydroxy-L-threonine [periplasm]
   Genes: phoE or SSON_1748 or ompC

15. L-leucine transport in via sodium symport (LEUt4rpp)
   L-Leucine [periplasm] + Sodium [periplasm] <-> L-Leucine [cytosol] + Sodium [cytosol]
   Genes: brnQ